Organism: Homo sapiens

Receptors in cell-cell communication lists:
- LRP5 (Low-density lipoprotein receptor-related protein 5): listed by Baccin 2019 (via LIANA), CellCall (via LIANA), CellTalkDB, Cellinker (via LIANA), ConnectomeDB2025, EMBRACE (via LIANA), ICELLNET v2, LIANA consensus, LRdb, NicheNet v1, NicheNet v2, OmniPath ligrecextra, Ramilowski 2015, connectomeDB2020, iTALK; Wnt pathway; secreted ligand; inferred from the human pair; literature supported; stimulation; PMID 15908424, 15778503, 33961781, 21944579, 22696217
- LRP6 (Low-density lipoprotein receptor-related protein 6): listed by Baccin 2019 (via LIANA), CellCall (via LIANA), CellTalkDB, Cellinker (via LIANA), ConnectomeDB2025, EMBRACE (via LIANA), ICELLNET v2, LIANA consensus, LRdb, NicheNet v1, NicheNet v2, OmniPath ligrecextra, Ramilowski 2015, connectomeDB2020, iTALK; Wnt pathway; secreted ligand; inferred from the human pair; literature supported; stimulation; PMID 15908424, 15778503, 33097721, 33961781, 21944579, 22696217
- LRP4 (Low-density lipoprotein receptor-related protein 4): listed by ConnectomeDB2025, ICELLNET v2, LIANA consensus, NicheNet v2, connectomeDB2020; Wnt pathway; secreted ligand; inferred from the human pair; PMID 19936252
- NRP1 (Neuropilin-1): listed by NicheNet v1; predicted
- WNT1 (Proto-oncogene Wnt-1): listed by OmniPath ligrecextra; inhibition
- WNT10A (Protein Wnt-10a): listed by OmniPath ligrecextra; inhibition
- WNT10B (Protein Wnt-10b): listed by OmniPath ligrecextra; inhibition
- WNT16 (Protein Wnt-16): listed by OmniPath ligrecextra; inhibition
- WNT2 (Protein Wnt-2): listed by OmniPath ligrecextra; inhibition
- WNT2B (Protein Wnt-2b): listed by OmniPath ligrecextra; inhibition
- WNT3 (Proto-oncogene Wnt-3): listed by OmniPath ligrecextra; inhibition
- WNT3A (Protein Wnt-3a): listed by OmniPath ligrecextra; inhibition
- WNT4 (Protein Wnt-4): listed by OmniPath ligrecextra; inhibition
- WNT6 (Protein Wnt-6): listed by OmniPath ligrecextra; inhibition
- WNT7A (Protein Wnt-7a): listed by OmniPath ligrecextra; inhibition
- WNT7B (Protein Wnt-7b): listed by OmniPath ligrecextra; inhibition
- WNT8A (Protein Wnt-8a): listed by OmniPath ligrecextra; inhibition
- WNT8B (Protein Wnt-8b): listed by OmniPath ligrecextra; inhibition
- WNT9A (Protein Wnt-9a): listed by OmniPath ligrecextra; inhibition
- WNT9B (Protein Wnt-9b): listed by OmniPath ligrecextra; inhibition

Ligand: SOST
Protein name: Sclerostin